Reaction: H+ + NADPH + O2 + Methimazole <-> H2O + NADP+ + Methimazole S-oxide (SABIO-RK)

Homo sapiens: flavin-containing monooxygenase (EC 1.14.13.8), FMO3 (P31513). Source: Identification and functional analysis of common human flavin-containing monooxygenase 3 genetic variants (PMID 17050781).
  - NADPH + Methimazole + O2 + H+ => H2O + NADP+ + Methimazole S-oxide; tissue liver
  - O2 + NADPH + H+ + Methimazole => H2O + NADP+ + Methimazole S-oxide; tissue liver
  - Methimazole + H+ + NADPH + O2 => Methimazole S-oxide + NADP+ + H2O; tissue liver
  - Methimazole + H+ + O2 + NADPH => NADP+ + H2O + Methimazole S-oxide; tissue liver; rate law Michaelis-Menten; recombinant; pH 8.5; Km(Methimazole) 7.18e-05 ± 8.1e-06 M, concentration(NADPH) 0.0001 M, kcat 2.063 ± 0.1517 s^-1, kcat/Km(Methimazole) 2.867e+04 M^-1 s^-1, concentration(Methimazole) 5e-06 to 0.001 M, concentration(unknown compound) 0.04 to 0.5 mg/ml
Rattus norvegicus: flavin-containing monooxygenase (EC 1.14.13.8), Fmo1 (P36365). Source: Characterization of the methionine S-oxidase activity of rat liver and kidney microsomes: immunochemical and kinetic evidence for FMO3 being the major catalyst (PMID 8806760).
  - O2 + Methimazole + H+ + NADPH => H2O + NADP+ + Methimazole S-oxide; tissue liver; pH 7.4, 37 °C; Vmax/Km(Methimazole) 2.05 l g^-1 s^-1, Vmax 2.05e-06 mol s^-1 g^-1, Km(Methimazole) 1e-06 M, concentration(NADPH) 0.002 M
Rattus norvegicus: flavin-containing monooxygenase (EC 1.14.13.8), Fmo3 (Q9EQ76). Source: Characterization of the methionine S-oxidase activity of rat liver and kidney microsomes: immunochemical and kinetic evidence for FMO3 being the major catalyst (PMID 8806760).
  - H+ + NADPH + Methimazole + O2 => NADP+ + Methimazole S-oxide + H2O; tissue liver; pH 7.4, 37 °C; concentration(NADPH) 0.002 M, Vmax 2.8e-06 mol s^-1 g^-1, Vmax/Km(Methimazole) 0.4667 l g^-1 s^-1, Km(Methimazole) 6e-06 M
Sus scrofa: flavin-containing monooxygenase (EC 1.14.13.8), FMO1 (P16549). Source: The liver microsomal FAD-containing monooxygenase. Spectral characterization and kinetic studies (PMID 36396).
  - O2 + Methimazole + H+ + NADPH => NADP+ + Methimazole S-oxide + H2O; tissue liver; rate law Sequential ordered Ter Bi; pH 7.4, 37 °C; concentration(unknown compound) 0.07 mg/ml, Ki(NADPH) 1.314e-05 M, Km(Methimazole) 5.2e-06 M, Km(NADPH) 5.3e-06 M, concentration(Methimazole) 0 to 0.000125 M, concentration(NADPH) 7e-06 to 0.00025 M, Km(O2) 2.1e-05 M, kcat 0.5883 s^-1, concentration(O2) 2.5e-05 to 0.000185 M